Relations of Homo sapiens CCKBR in Comparative Toxicogenomics Database, through Pathway Commons
Pathway Commons computed the links between genes from records about chemicals. Many just mean that two genes share a chemical or a treatment in the cited papers.

CCKBR controls expression of BIRC2 [PMID 17704804]; BIRC3 [PMID 17704804]; GAST [PMID 22593272]; IER3 [PMID 17704804].
CCKBR has its expression controlled by ESR1 [PMID 15223131]; NOG [PMID 27188386].
CCKBR is affected by 17beta-estradiol [PMID 15223131]; Aflatoxin B2 alpha [PMID 30157460]; belinostat [PMID 26272509, 27188386]; benzo[a]pyrene [PMID 27901495, 30157460]; benzo[e]pyrene [PMID 30157460]; bisphenol A [PMID 15223131]; butanal [PMID 26079696]; cocaine [PMID 18000554]; cytarabine [PMID 21198554]; dorsomorphin [PMID 27188386]; endocannabinoid [PMID 30102254]; entinostat [PMID 26272509, 27188386]; lead(0) [PMID 28903495]; mercury dibromide [PMID 26272509, 27188386]; methapyrilene [PMID 30157460]; panobinostat [PMID 26272509, 27188386]; pentanal [PMID 26079696]; phenylmercury acetate [PMID 26272509, 27188386]; polychlorobiphenyl [PMID 21334430]; trichostatin A [PMID 24935251, 26272509, 27188386]; valproic acid [PMID 23179753, 24383497, 25979313, 26272509, 27188386, 28001369]; vorinostat [PMID 26272509, 27188386].
CCKBR is in a complex with CCK.